Representative illustration of key gene distribution (hsa04720 and LAP_hsa04720s)
Detecting Key Genes Regulated by miRNAs in Dysfunctional Crosstalk Pathway of Myasthenia Gravis. Yuze Cao, et al. Biomed Res Int. 2015;2015:724715. PMC4331476, F4

Representative illustration of key gene distribution (hsa04720 and LAP_hsa04720s). Downregulated key genes are shown in green; red open circles represent their regulatory miRNAs. LAP_hsa04720s and associated key genes are shown below the hsa04720 pathway.

Automatic matches of the figure's words to Homo sapiens gene names (unchecked): MIR197, PPL, LAP
Automatic matches of the figure's words to Mus musculus gene names (unchecked): ras, Ppl, act
